# hsa-miR-6800-5p

Organism: Homo sapiens
Source: miRTarBase
Content: experimentally tested microRNA to target interactions; genes are those of the organism named

Weak evidence from HITS-CLIP, PMID 23313552 (3):
- CFAP68 (cilia and flagella associated protein 68)
- MIDEAS (mitotic deacetylase associated SANT domain protein)
- NLK (nemo like kinase)

Weak evidence from HITS-CLIP, PMID 23824327 (7):
- C6 (complement C6)
- CAPN6 (calpain 6)
- CDK2 (cyclin dependent kinase 2)
- EIF4EBP2 (eukaryotic translation initiation factor 4E binding protein 2)
- PUS3 (pseudouridine synthase 3)
- RABGAP1L (RAB GTPase activating protein 1 like)
- ZKSCAN1 (zinc finger with KRAB and SCAN domains 1)

Weak evidence from HITS-CLIP, PMID 27418678 (1):
- ACVR2B (activin A receptor type 2B)

Weak evidence from PAR-CLIP, PMID 20371350 (3):
FOXJ3, TNIP2, SRSF6

Weak evidence from PAR-CLIP, PMID 21572407 (3):
IVNS1ABP, TAF11, ZNF585B

Weak evidence from PAR-CLIP, PMID 22012620 (1):
LEFTY1

Weak evidence from PAR-CLIP, PMID 23446348 (1):
SERBP1

Weak evidence from PAR-CLIP, PMID 23592263 (14):
AOC3, AREL1, BUB3, CCNT1, DICER1, EDN1, ERGIC2, FYRD1, G3BP1, GLO1, MYCBP, TMEM170A, UBE2G1, UBE2Q1

Weak evidence from PAR-CLIP, PMID 26701625 (4):
RGP1, MSN, NUP62, HOXA7

Weak evidence from PAR-CLIP, PMID 27292025 (4):
- COX18 (cytochrome c oxidase assembly factor COX18)
- ABHD12 (abhydrolase domain containing 12, lysophospholipase)
- IMPACT (impact RWD domain protein)
- ELAPOR1 (endosome-lysosome associated apoptosis and autophagy regulator 1)
